Organism: Trichoderma reesei (Filamentous fungus) (Hypocrea jecorina)

Sub-pathway: GDP-alpha-D-mannose from alpha-D-mannose 1-phosphate (GTP route)
Step 1 of 1: Mannose-1-phosphate guanyltransferase, gene mpg1, UniProt O74624, EC 2.7.7.13
  alpha-D-mannose 1-phosphate + GTP + H(+) = GDP-alpha-D-mannose + diphosphate [RHEA:15229] PMID:9644208
  Location: Cytoplasm
  Function: Involved in cell wall synthesis where it is required for glycosylation. Involved in cell cycle progression through cell-size checkpoint (By similarity).

Pathway: GDP-alpha-D-mannose biosynthesis (nucleotide-sugar biosynthesis) in Trichoderma reesei (Filamentous fungus) (Hypocrea jecorina).
